Iodoacetic Acid
Homo sapiens, Comparative Toxicogenomics Database, MeSH D019807

Iodoacetic Acid results in decreased expression of mRNA:
- CCL2, ID2, ID3, KLF9, ZNF676 (PMID 23397585)

Iodoacetic Acid results in increased expression of protein modified form:
- PARP1 (PMID 25944804)

Interactions in context:
- HRAS protein modified form results in increased susceptibility to Iodoacetic Acid (PMID 19923925)

Effects on cell and tissue processes:
- Iodoacetic Acid results in increased aerobic respiration, in Lung, Cell Line, Tumor (PMID 25086087)
- HRAS protein modified form affects the reaction [Iodoacetic Acid results in decreased ATP biosynthetic process], in NIH 3T3 Cells (PMID 19923925)
- Iodoacetic Acid results in decreased cell population proliferation, in Caco-2 Cells (PMID 26327680)
- Iodoacetic Acid results in decreased cell population proliferation, in Intestine, Large, Cell Line, Tumor (PMID 25944804)
- Iodoacetic Acid results in decreased glycolytic process, in Lung, Cell Line, Tumor (PMID 25086087)
- [Iodoacetic Acid results in decreased glycolytic process] which results in decreased secretion of Lactic Acid, in Lung, Cell Line, Tumor (PMID 25086087)
- Iodoacetic Acid results in increased negative regulation of cell migration, in Mammary Glands, Human, Cell Line, Tumor (PMID 30396169)
- Iodoacetic Acid results in increased negative regulation of cell population proliferation, in Mammary Glands, Human, Cell Line, Tumor (PMID 30396169)
- Iodoacetic Acid results in increased positive regulation of apoptotic process, in Intestine, Large, Cell Line, Tumor (PMID 25944804)
